Caption: The Kennedy pathway. The CDP-choline pathway is catalyzed by choline kinase (CK), CTP:phosphocholine cytidylyltransferase (CCT), and CDP-choline:1,2-diacylglycerol cholinephosphotransferase (CPT; reference ).
Paper: Bacterial Inhibition of Phosphatidylcholine Synthesis Triggers Apoptosis in the Brain. Janine Zweigner, et al. J Exp Med. 2004 Jul 5;200(1):99-106. PMC2213312, F1
Pathway figure: The Kennedy pathway
